Organism: Solanum lycopersicum (Tomato) (Lycopersicon esculentum)

Sub-pathway: (R)-lactate from methylglyoxal
Step 1 of 2: Lactoylglutathione lyase, gene GLX1, UniProt Q42891, EC 4.4.1.5
  (R)-S-lactoylglutathione = methylglyoxal + glutathione [RHEA:19069]
  Cofactors: Zn(2+)
  Function: Catalyzes the conversion of hemimercaptal, formed from methylglyoxal and glutathione, to S-lactoylglutathione.

Pathway: methylglyoxal degradation (secondary metabolite metabolism) in Solanum lycopersicum (Tomato) (Lycopersicon esculentum).
